Insig1, insulin induced gene 1 (Rattus norvegicus)
==================================================

Lipid-related gene in the LIPID MAPS Proteome Database (LMP012693). Gene ID 64194. UniProt Q08755.

Alternate names: insulin-induced gene 1 protein; INSIG-1; immediate-early protein CL-6; growth response protein (CL-6); insulin-induced growth response protein CL-6;
Map Location: 4q11
Summary: insulin-induced growth response gene; may play a role in regulating intracellular cholesterol concentrations [RGD, Feb 2006]
Function: Mediates feedback control of cholesterol synthesis by controlling SCAP and HMGCR. Functions by blocking the processing of sterol regulatory element-binding proteins (SREBPs). Capable of retaining the SCAP-SREBF2 complex in the ER thus preventing it from escorting SREBPs to the Golgi. Initiates the sterol-mediated ubiquitin-mediated endoplasmic reticulum-associated degradation (ERAD) of HMGCR via recruitment of the reductase to the ubiquitin ligase, AMFR/gp78. May play a role in growth and differentiation of tissues involved in metabolic control. May play a regulatory role during G0/G1 transition of cell growth (By similarity)
Induction: By insulin and hepatectomy.
Ptm: Ubiquitinated. Subsequent to sterol deprivation, the SCAP- SREBF2 complex becomes dissociated from INSIG1, is then ubiquitinated and degraded in proteasomes. Although ubiquitination is required for rapid INSIG1 degradation, it is not required for release of the SCAP-SREBP complex. Ubiquitinated by RNF139 (By similarity)
Similarity: Belongs to the INSIG family
Subcellular Location: Endoplasmic reticulum membrane {ECO:0000250}; Multi-pass membrane protein .
Subunit: Binds to the SCAP-SREBF2 complex only in the presence of sterols. Interacts with RNF139. Interacts with HMGCR (via its SSD); the interaction, accelerated by sterols, leads to the recruitment of HMGCR to AMFR/gp78 for its ubiquitination by the sterol-mediated ERAD pathway. Interacts with AMFR/gp78 (via its membrane domain); the interaction recruits HMCR at the ER membrane for its ubiquitination and degradation by the sterol-mediated ERAD pathway (By similarity)
Tissue Specificity: Highly expressed in liver and kidney.
Reactome pathways: Metabolism; Metabolism of lipids and lipoproteins; Regulation of cholesterol biosynthesis by SREBP (SREBF)
GO process: cellular response to insulin stimulus (IEP); cholesterol metabolic process (IEA); response to estradiol (IEP); response to fatty acid (IEP); response to lipid (IEP); response to peptide hormone (IEP)
GO component: endoplasmic reticulum (IEA); integral component of membrane (IEA)
Domains: Insulin-induced gene 1 protein; Insulin-induced protein family